Szappanos2011_GeneticInteractionNetwork_YeastMetabolism (BioModels MODEL1107190000): Porphyrin and Chlorophyll Metabolism
Organism: Saccharomyces cerevisiae
13 reactions and 14 genes.

- Glycine + H + Succinyl CoA => 5 Amino 4 oxopentanoate + CO2 + Coenzyme A in the mitochondria. 5 aminolevulinate synthase (EC 2.3.1.37), encoded by HEM1.
- 2 5 Amino 4 oxopentanoate => H + 2 H2O + Porphobilinogen in the cytosol. porphobilinogen synthase (EC 4.2.1.24), encoded by HEM2.
- H2O + 4 Porphobilinogen => Hydroxymethylbilane + 4 Ammonium in the cytosol. hydroxymethylbilane synthase (EC 4.3.1.8), encoded by HEM3.
- Hydroxymethylbilane => H2O + Uroporphyrinogen III in the cytosol. uroporphyrinogen III synthase (EC 4.2.1.75), encoded by HEM4.
- 2 S Adenosyl L methionine + Uroporphyrinogen III => 2 S Adenosyl L homocysteine + dihydrosirohydrochlorin + H in the cytosol. uroporphyrinogen methyltransferase (EC 2.1.1.107), encoded by MET1.
- dihydrosirohydrochlorin + Nicotinamide adenine dinucleotide phosphate => H + Nicotinamide adenine dinucleotide phosphate reduced + sirohydrochlorin in the cytosol. sirohydrochlorin dehydrogenase, encoded by MET8.
- Fe2 + sirohydrochlorin => 3 H + Siroheme in the cytosol. sirohydrochlorin ferrochetalase (EC 4.99.1.4), encoded by MET8.
- 4 H + Uroporphyrinogen III => 4 CO2 + Coproporphyrinogen III in the cytosol. uroporphyrinogen decarboxylase uroporphyrinogen III (EC 4.1.1.37), encoded by HEM12.
- Coproporphyrinogen III + 2 H + O2 => 2 CO2 + 2 H2O + Protoporphyrinogen IX in the cytosol. coproporphyrinogen oxidase O2 required (EC 1.3.3.3), encoded by HEM13.
- 3 O2 + 2 Protoporphyrinogen IX => 6 H2O + 2 Protoporphyrin in the mitochondria. protoporphyrinogen oxidase mitochondrial (EC 1.3.3.4), encoded by HEM14.
- Fe2 + Protoporphyrin => 2 H + Protoheme in the mitochondria. Ferrochelatase mitochondrial (EC 4.99.1.1), encoded by HEM15.
- Farnesyl diphosphate + H2O + Protoheme => Heme O + Diphosphate in the mitochondria. Heme O synthase mitochondrial (EC 2.5.1.-), encoded by COX10.
- Heme O + Nicotinamide adenine dinucleotide reduced + O2 => H2O + Heme A + Nicotinamide adenine dinucleotide in the mitochondria. Heme O monooxygenase mitochondrial, encoded by ARH1 and COX15 and YAH1.